Compound: 4,4'-Dimethylaminorex
KEGG compound C22805
Also called: 4,4'-DMAR; 4-Methyl-5-(4-methylphenyl)-4,5-dihydrooxazol-2-amine

Properties:
- Formula: C11H14N2O
- Exact mass: 190.1106
- Mol weight: 190.24

Classification:
- Narcotics and psychotropics in Japan [br08308.html] > Narcotics by Cabinet Order Article 1 (163 substances)

Cross-references:
- CAS: 1445569-01-6
- PubChem: 497620160
